Complex: RAD51B-RAD51C-RAD51D-XRCC2-XRCC3 complex
Species: Homo sapiens
Database: CORUM
Functions: DNA binding; ATP binding; nucleus; DNA repair; DNA recombination; DNA damage response
Cell line: HeLa cells
Purification: anti bait coimmunoprecipitation
Reference: PMID 11744692

Subunits (5):
- RAD51B (RAD51 paralog B): DNA repair protein RAD51 homolog 2
- XRCC3 (X-ray repair cross complementing 3): DNA repair protein XRCC3
- RAD51D (RAD51 paralog D): DNA repair protein RAD51 homolog 4
- RAD51C (RAD51 paralog C): DNA repair protein RAD51 homolog 3
- XRCC2 (X-ray repair cross complementing 2): DNA repair protein XRCC2
